Organism: Bos taurus

Pathways
Cardiolipin Biosynthesis CL(18:1(11Z)/18:1(9Z)/20:4(5Z,8Z,11Z,14Z)/18:0) (SMP0078832); Cardiolipin Biosynthesis CL(18:1(11Z)/18:1(9Z)/20:4(5Z,8Z,11Z,14Z)/18:1(11Z)) (SMP0078833); Cardiolipin Biosynthesis CL(18:1(11Z)/18:1(9Z)/20:4(5Z,8Z,11Z,14Z)/18:1(9Z)) (SMP0078834); Cardiolipin Biosynthesis CL(18:1(11Z)/18:1(9Z)/20:4(5Z,8Z,11Z,14Z)/18:2(9Z,12Z)) (SMP0078835); Cardiolipin Biosynthesis CL(18:1(11Z)/18:1(9Z)/20:4(5Z,8Z,11Z,14Z)/20:4(5Z,8Z,11Z,14Z)) (SMP0078836); Cardiolipin Biosynthesis CL(18:1(11Z)/18:1(9Z)/20:4(5Z,8Z,11Z,14Z)/22:5(4Z,7Z,10Z,13Z,16Z)) (SMP0078837); Cardiolipin Biosynthesis CL(18:1(11Z)/18:1(9Z)/20:4(5Z,8Z,11Z,14Z)/22:5(7Z,10Z,13Z,16Z,19Z)) (SMP0078838); Cardiolipin Biosynthesis CL(18:1(11Z)/18:1(9Z)/20:4(5Z,8Z,11Z,14Z)/22:6(4Z,7Z,10Z,13Z,16Z,19Z)) (SMP0078839); Cardiolipin Biosynthesis CL(18:1(11Z)/18:1(9Z)/22:5(4Z,7Z,10Z,13Z,16Z)/16:0) (SMP0078840); Cardiolipin Biosynthesis CL(18:1(11Z)/18:1(9Z)/22:5(4Z,7Z,10Z,13Z,16Z)/16:1(9Z)) (SMP0078841); Cardiolipin Biosynthesis CL(18:1(11Z)/18:1(9Z)/22:5(4Z,7Z,10Z,13Z,16Z)/18:0) (SMP0078842); Cardiolipin Biosynthesis CL(18:1(11Z)/18:1(9Z)/22:5(4Z,7Z,10Z,13Z,16Z)/18:1(11Z)) (SMP0078843); Cardiolipin Biosynthesis CL(18:1(11Z)/18:1(9Z)/22:5(4Z,7Z,10Z,13Z,16Z)/18:1(9Z)) (SMP0078844); Cardiolipin Biosynthesis CL(18:1(11Z)/18:1(9Z)/22:5(4Z,7Z,10Z,13Z,16Z)/18:2(9Z,12Z)) (SMP0078845); Cardiolipin Biosynthesis CL(18:1(11Z)/18:1(9Z)/22:5(4Z,7Z,10Z,13Z,16Z)/20:4(5Z,8Z,11Z,14Z)) (SMP0078846); Cardiolipin Biosynthesis CL(18:1(11Z)/18:1(9Z)/22:5(4Z,7Z,10Z,13Z,16Z)/22:5(4Z,7Z,10Z,13Z,16Z)) (SMP0078847); Cardiolipin Biosynthesis CL(18:1(11Z)/18:1(9Z)/22:5(4Z,7Z,10Z,13Z,16Z)/22:5(7Z,10Z,13Z,16Z,19Z)) (SMP0078848); Cardiolipin Biosynthesis CL(18:1(11Z)/18:1(9Z)/22:5(4Z,7Z,10Z,13Z,16Z)/22:6(4Z,7Z,10Z,13Z,16Z,19Z)) (SMP0078849); Cardiolipin Biosynthesis CL(18:1(11Z)/18:1(9Z)/22:5(7Z,10Z,13Z,16Z,19Z)/16:0) (SMP0078850); Cardiolipin Biosynthesis CL(18:1(11Z)/18:1(9Z)/22:5(7Z,10Z,13Z,16Z,19Z)/16:1(9Z)) (SMP0078851); Cardiolipin Biosynthesis CL(18:1(11Z)/18:1(9Z)/22:5(7Z,10Z,13Z,16Z,19Z)/18:0) (SMP0078852); Cardiolipin Biosynthesis CL(18:1(11Z)/18:1(9Z)/22:5(7Z,10Z,13Z,16Z,19Z)/18:1(11Z)) (SMP0078853); Cardiolipin Biosynthesis CL(18:1(11Z)/18:1(9Z)/22:5(7Z,10Z,13Z,16Z,19Z)/18:1(9Z)) (SMP0078854); Cardiolipin Biosynthesis CL(18:1(11Z)/18:1(9Z)/22:5(7Z,10Z,13Z,16Z,19Z)/18:2(9Z,12Z)) (SMP0078855); Cardiolipin Biosynthesis CL(18:1(11Z)/18:1(9Z)/22:5(7Z,10Z,13Z,16Z,19Z)/20:4(5Z,8Z,11Z,14Z)) (SMP0078856); Cardiolipin Biosynthesis CL(18:1(11Z)/18:1(9Z)/22:5(7Z,10Z,13Z,16Z,19Z)/22:5(4Z,7Z,10Z,13Z,16Z)) (SMP0078857); Cardiolipin Biosynthesis CL(18:1(11Z)/18:1(9Z)/22:5(7Z,10Z,13Z,16Z,19Z)/22:5(7Z,10Z,13Z,16Z,19Z)) (SMP0078858); Cardiolipin Biosynthesis CL(18:1(11Z)/18:1(9Z)/22:5(7Z,10Z,13Z,16Z,19Z)/22:6(4Z,7Z,10Z,13Z,16Z,19Z)) (SMP0078859); Cardiolipin Biosynthesis CL(18:1(11Z)/18:1(9Z)/22:6(4Z,7Z,10Z,13Z,16Z,19Z)/16:0) (SMP0078860); Cardiolipin Biosynthesis CL(18:1(11Z)/18:1(9Z)/22:6(4Z,7Z,10Z,13Z,16Z,19Z)/16:1(9Z)) (SMP0078861); Cardiolipin Biosynthesis CL(18:1(11Z)/18:1(9Z)/22:6(4Z,7Z,10Z,13Z,16Z,19Z)/18:0) (SMP0078862); Cardiolipin Biosynthesis CL(18:1(11Z)/18:1(9Z)/22:6(4Z,7Z,10Z,13Z,16Z,19Z)/18:1(11Z)) (SMP0078863); Cardiolipin Biosynthesis CL(18:1(11Z)/18:1(9Z)/22:6(4Z,7Z,10Z,13Z,16Z,19Z)/18:1(9Z)) (SMP0078864); Cardiolipin Biosynthesis CL(18:1(11Z)/18:1(9Z)/22:6(4Z,7Z,10Z,13Z,16Z,19Z)/18:2(9Z,12Z)) (SMP0078865); Cardiolipin Biosynthesis CL(18:1(11Z)/18:1(9Z)/22:6(4Z,7Z,10Z,13Z,16Z,19Z)/20:4(5Z,8Z,11Z,14Z)) (SMP0078866); Cardiolipin Biosynthesis CL(18:1(11Z)/18:1(9Z)/22:6(4Z,7Z,10Z,13Z,16Z,19Z)/22:5(4Z,7Z,10Z,13Z,16Z)) (SMP0078867); Cardiolipin Biosynthesis CL(18:1(11Z)/18:1(9Z)/22:6(4Z,7Z,10Z,13Z,16Z,19Z)/22:5(7Z,10Z,13Z,16Z,19Z)) (SMP0078868); Cardiolipin Biosynthesis CL(18:1(11Z)/18:1(9Z)/22:6(4Z,7Z,10Z,13Z,16Z,19Z)/22:6(4Z,7Z,10Z,13Z,16Z,19Z)) (SMP0078869); Cardiolipin Biosynthesis CL(18:1(11Z)/18:2(9Z,12Z)/18:1(11Z)/18:2(9Z,12Z)) (SMP0078870); Cardiolipin Biosynthesis CL(18:1(11Z)/18:2(9Z,12Z)/18:1(11Z)/20:4(5Z,8Z,11Z,14Z)) (SMP0078871); Cardiolipin Biosynthesis CL(18:1(11Z)/18:2(9Z,12Z)/18:1(11Z)/22:5(4Z,7Z,10Z,13Z,16Z)) (SMP0078872); Cardiolipin Biosynthesis CL(18:1(11Z)/18:2(9Z,12Z)/18:1(11Z)/22:5(7Z,10Z,13Z,16Z,19Z)) (SMP0078873); Cardiolipin Biosynthesis CL(18:1(11Z)/18:2(9Z,12Z)/18:1(11Z)/22:6(4Z,7Z,10Z,13Z,16Z,19Z)) (SMP0078874); Cardiolipin Biosynthesis CL(18:1(11Z)/18:2(9Z,12Z)/18:1(9Z)/16:0) (SMP0078875); Cardiolipin Biosynthesis CL(18:1(11Z)/18:2(9Z,12Z)/18:1(9Z)/16:1(9Z)) (SMP0078876); Cardiolipin Biosynthesis CL(18:1(11Z)/18:2(9Z,12Z)/18:1(9Z)/18:0) (SMP0078877); Cardiolipin Biosynthesis CL(18:1(11Z)/18:2(9Z,12Z)/18:1(9Z)/18:1(11Z)) (SMP0078878); Cardiolipin Biosynthesis CL(18:1(11Z)/18:2(9Z,12Z)/18:1(9Z)/18:1(9Z)) (SMP0078879); Cardiolipin Biosynthesis CL(18:1(11Z)/18:2(9Z,12Z)/18:1(9Z)/18:2(9Z,12Z)) (SMP0078880); Cardiolipin Biosynthesis CL(18:1(11Z)/18:2(9Z,12Z)/18:1(9Z)/20:4(5Z,8Z,11Z,14Z)) (SMP0078881); Cardiolipin Biosynthesis CL(18:1(11Z)/18:2(9Z,12Z)/18:1(9Z)/22:5(4Z,7Z,10Z,13Z,16Z)) (SMP0078882); Cardiolipin Biosynthesis CL(18:1(11Z)/18:2(9Z,12Z)/18:1(9Z)/22:5(7Z,10Z,13Z,16Z,19Z)) (SMP0078883); Cardiolipin Biosynthesis CL(18:1(11Z)/18:2(9Z,12Z)/18:1(9Z)/22:6(4Z,7Z,10Z,13Z,16Z,19Z)) (SMP0078884); Cardiolipin Biosynthesis CL(18:1(11Z)/18:2(9Z,12Z)/18:2(9Z,12Z)/16:0) (SMP0078885); Cardiolipin Biosynthesis CL(18:1(11Z)/18:2(9Z,12Z)/18:2(9Z,12Z)/16:1(9Z)) (SMP0078886); Cardiolipin Biosynthesis CL(18:1(11Z)/18:2(9Z,12Z)/18:2(9Z,12Z)/18:0) (SMP0078887); Cardiolipin Biosynthesis CL(18:1(11Z)/18:2(9Z,12Z)/18:2(9Z,12Z)/18:1(11Z)) (SMP0078888); Cardiolipin Biosynthesis CL(18:1(11Z)/18:2(9Z,12Z)/18:2(9Z,12Z)/18:1(9Z)) (SMP0078889); Cardiolipin Biosynthesis CL(18:1(11Z)/18:2(9Z,12Z)/18:2(9Z,12Z)/18:2(9Z,12Z)) (SMP0078890); Cardiolipin Biosynthesis CL(18:1(11Z)/18:2(9Z,12Z)/18:2(9Z,12Z)/20:4(5Z,8Z,11Z,14Z)) (SMP0078891); Cardiolipin Biosynthesis CL(18:1(11Z)/18:2(9Z,12Z)/18:2(9Z,12Z)/22:5(4Z,7Z,10Z,13Z,16Z)) (SMP0078892); Cardiolipin Biosynthesis CL(18:1(11Z)/18:2(9Z,12Z)/18:2(9Z,12Z)/22:5(7Z,10Z,13Z,16Z,19Z)) (SMP0078893); Cardiolipin Biosynthesis CL(18:1(11Z)/18:2(9Z,12Z)/18:2(9Z,12Z)/22:6(4Z,7Z,10Z,13Z,16Z,19Z)) (SMP0078894); Cardiolipin Biosynthesis CL(18:1(11Z)/18:2(9Z,12Z)/20:4(5Z,8Z,11Z,14Z)/18:1(11Z)) (SMP0078895); Cardiolipin Biosynthesis CL(18:1(11Z)/18:2(9Z,12Z)/20:4(5Z,8Z,11Z,14Z)/18:1(9Z)) (SMP0078896); Cardiolipin Biosynthesis CL(18:1(11Z)/18:2(9Z,12Z)/20:4(5Z,8Z,11Z,14Z)/18:2(9Z,12Z)) (SMP0078897); Cardiolipin Biosynthesis CL(18:1(11Z)/18:2(9Z,12Z)/20:4(5Z,8Z,11Z,14Z)/20:4(5Z,8Z,11Z,14Z)) (SMP0078898); Cardiolipin Biosynthesis CL(18:1(11Z)/18:2(9Z,12Z)/22:5(4Z,7Z,10Z,13Z,16Z)/18:1(11Z)) (SMP0078899); Cardiolipin Biosynthesis CL(18:1(11Z)/18:2(9Z,12Z)/22:5(4Z,7Z,10Z,13Z,16Z)/18:1(9Z)) (SMP0078900); Cardiolipin Biosynthesis CL(18:1(11Z)/18:2(9Z,12Z)/22:5(4Z,7Z,10Z,13Z,16Z)/18:2(9Z,12Z)) (SMP0078901); Cardiolipin Biosynthesis CL(18:1(11Z)/18:2(9Z,12Z)/22:5(4Z,7Z,10Z,13Z,16Z)/22:5(4Z,7Z,10Z,13Z,16Z)) (SMP0078902); Cardiolipin Biosynthesis CL(18:1(11Z)/18:2(9Z,12Z)/22:5(4Z,7Z,10Z,13Z,16Z)/22:5(7Z,10Z,13Z,16Z,19Z)) (SMP0078903); Cardiolipin Biosynthesis CL(18:1(11Z)/18:2(9Z,12Z)/22:5(7Z,10Z,13Z,16Z,19Z)/18:1(11Z)) (SMP0078904); Cardiolipin Biosynthesis CL(18:1(11Z)/18:2(9Z,12Z)/22:5(7Z,10Z,13Z,16Z,19Z)/18:1(9Z)) (SMP0078905); Cardiolipin Biosynthesis CL(18:1(11Z)/18:2(9Z,12Z)/22:5(7Z,10Z,13Z,16Z,19Z)/18:2(9Z,12Z)) (SMP0078906); Cardiolipin Biosynthesis CL(18:1(11Z)/18:2(9Z,12Z)/22:5(7Z,10Z,13Z,16Z,19Z)/22:5(4Z,7Z,10Z,13Z,16Z)) (SMP0078907); Cardiolipin Biosynthesis CL(18:1(11Z)/18:2(9Z,12Z)/22:5(7Z,10Z,13Z,16Z,19Z)/22:5(7Z,10Z,13Z,16Z,19Z)) (SMP0078908); Cardiolipin Biosynthesis CL(18:1(11Z)/18:2(9Z,12Z)/22:6(4Z,7Z,10Z,13Z,16Z,19Z)/18:1(11Z)) (SMP0078909); Cardiolipin Biosynthesis CL(18:1(11Z)/18:2(9Z,12Z)/22:6(4Z,7Z,10Z,13Z,16Z,19Z)/18:1(9Z)) (SMP0078910); Cardiolipin Biosynthesis CL(18:1(11Z)/18:2(9Z,12Z)/22:6(4Z,7Z,10Z,13Z,16Z,19Z)/18:2(9Z,12Z)) (SMP0078911); Cardiolipin Biosynthesis CL(18:1(11Z)/18:2(9Z,12Z)/22:6(4Z,7Z,10Z,13Z,16Z,19Z)/22:6(4Z,7Z,10Z,13Z,16Z,19Z)) (SMP0078912); Cardiolipin Biosynthesis CL(18:1(11Z)/20:4(5Z,8Z,11Z,14Z)/18:1(11Z)/20:4(5Z,8Z,11Z,14Z)) (SMP0078913); Cardiolipin Biosynthesis CL(18:1(11Z)/20:4(5Z,8Z,11Z,14Z)/18:1(11Z)/22:5(4Z,7Z,10Z,13Z,16Z)) (SMP0078914); Cardiolipin Biosynthesis CL(18:1(11Z)/20:4(5Z,8Z,11Z,14Z)/18:1(11Z)/22:5(7Z,10Z,13Z,16Z,19Z)) (SMP0078915); Cardiolipin Biosynthesis CL(18:1(11Z)/20:4(5Z,8Z,11Z,14Z)/18:1(11Z)/22:6(4Z,7Z,10Z,13Z,16Z,19Z)) (SMP0078916); Cardiolipin Biosynthesis CL(18:1(11Z)/20:4(5Z,8Z,11Z,14Z)/18:1(9Z)/16:0) (SMP0078917); Cardiolipin Biosynthesis CL(18:1(11Z)/20:4(5Z,8Z,11Z,14Z)/18:1(9Z)/16:1(9Z)) (SMP0078918); Cardiolipin Biosynthesis CL(18:1(11Z)/20:4(5Z,8Z,11Z,14Z)/18:1(9Z)/18:0) (SMP0078919); Cardiolipin Biosynthesis CL(18:1(11Z)/20:4(5Z,8Z,11Z,14Z)/18:1(9Z)/18:1(11Z)) (SMP0078920); Cardiolipin Biosynthesis CL(18:1(11Z)/20:4(5Z,8Z,11Z,14Z)/18:1(9Z)/18:1(9Z)) (SMP0078921); Cardiolipin Biosynthesis CL(18:1(11Z)/20:4(5Z,8Z,11Z,14Z)/18:1(9Z)/18:2(9Z,12Z)) (SMP0078922); Cardiolipin Biosynthesis CL(18:1(11Z)/20:4(5Z,8Z,11Z,14Z)/18:1(9Z)/20:4(5Z,8Z,11Z,14Z)) (SMP0078923); Cardiolipin Biosynthesis CL(18:1(11Z)/20:4(5Z,8Z,11Z,14Z)/18:1(9Z)/22:5(4Z,7Z,10Z,13Z,16Z)) (SMP0078924); Cardiolipin Biosynthesis CL(18:1(11Z)/20:4(5Z,8Z,11Z,14Z)/18:1(9Z)/22:5(7Z,10Z,13Z,16Z,19Z)) (SMP0078925); Cardiolipin Biosynthesis CL(18:1(11Z)/20:4(5Z,8Z,11Z,14Z)/18:1(9Z)/22:6(4Z,7Z,10Z,13Z,16Z,19Z)) (SMP0078926); Cardiolipin Biosynthesis CL(18:1(11Z)/20:4(5Z,8Z,11Z,14Z)/18:2(9Z,12Z)/18:1(11Z)) (SMP0078927); Cardiolipin Biosynthesis CL(18:1(11Z)/20:4(5Z,8Z,11Z,14Z)/18:2(9Z,12Z)/18:1(9Z)) (SMP0078928); Cardiolipin Biosynthesis CL(18:1(11Z)/20:4(5Z,8Z,11Z,14Z)/18:2(9Z,12Z)/18:2(9Z,12Z)) (SMP0078929); Cardiolipin Biosynthesis CL(18:1(11Z)/20:4(5Z,8Z,11Z,14Z)/18:2(9Z,12Z)/20:4(5Z,8Z,11Z,14Z)) (SMP0078930); Cardiolipin Biosynthesis CL(18:1(11Z)/20:4(5Z,8Z,11Z,14Z)/20:4(5Z,8Z,11Z,14Z)/16:0) (SMP0078931); Cardiolipin Biosynthesis CL(18:1(11Z)/20:4(5Z,8Z,11Z,14Z)/20:4(5Z,8Z,11Z,14Z)/16:1(9Z)) (SMP0078932); Cardiolipin Biosynthesis CL(18:1(11Z)/20:4(5Z,8Z,11Z,14Z)/20:4(5Z,8Z,11Z,14Z)/18:0) (SMP0078933); Cardiolipin Biosynthesis CL(18:1(11Z)/20:4(5Z,8Z,11Z,14Z)/20:4(5Z,8Z,11Z,14Z)/18:1(11Z)) (SMP0078934); Cardiolipin Biosynthesis CL(18:1(11Z)/20:4(5Z,8Z,11Z,14Z)/20:4(5Z,8Z,11Z,14Z)/18:1(9Z)) (SMP0078935); Cardiolipin Biosynthesis CL(18:1(11Z)/20:4(5Z,8Z,11Z,14Z)/20:4(5Z,8Z,11Z,14Z)/18:2(9Z,12Z)) (SMP0078936); Cardiolipin Biosynthesis CL(18:1(11Z)/20:4(5Z,8Z,11Z,14Z)/20:4(5Z,8Z,11Z,14Z)/20:4(5Z,8Z,11Z,14Z)) (SMP0078937); Cardiolipin Biosynthesis CL(18:1(11Z)/20:4(5Z,8Z,11Z,14Z)/20:4(5Z,8Z,11Z,14Z)/22:5(4Z,7Z,10Z,13Z,16Z)) (SMP0078938); Cardiolipin Biosynthesis CL(18:1(11Z)/20:4(5Z,8Z,11Z,14Z)/20:4(5Z,8Z,11Z,14Z)/22:5(7Z,10Z,13Z,16Z,19Z)) (SMP0078939); Cardiolipin Biosynthesis CL(18:1(11Z)/20:4(5Z,8Z,11Z,14Z)/20:4(5Z,8Z,11Z,14Z)/22:6(4Z,7Z,10Z,13Z,16Z,19Z)) (SMP0078940); Cardiolipin Biosynthesis CL(18:1(11Z)/20:4(5Z,8Z,11Z,14Z)/22:5(4Z,7Z,10Z,13Z,16Z)/18:1(11Z)) (SMP0078941); Cardiolipin Biosynthesis CL(18:1(11Z)/20:4(5Z,8Z,11Z,14Z)/22:5(4Z,7Z,10Z,13Z,16Z)/18:1(9Z)) (SMP0078942); Cardiolipin Biosynthesis CL(18:1(11Z)/20:4(5Z,8Z,11Z,14Z)/22:5(4Z,7Z,10Z,13Z,16Z)/20:4(5Z,8Z,11Z,14Z)) (SMP0078943); Cardiolipin Biosynthesis CL(18:1(11Z)/20:4(5Z,8Z,11Z,14Z)/22:5(4Z,7Z,10Z,13Z,16Z)/22:5(4Z,7Z,10Z,13Z,16Z)) (SMP0078944); Cardiolipin Biosynthesis CL(18:1(11Z)/20:4(5Z,8Z,11Z,14Z)/22:5(4Z,7Z,10Z,13Z,16Z)/22:5(7Z,10Z,13Z,16Z,19Z)) (SMP0078945); Cardiolipin Biosynthesis CL(18:1(11Z)/20:4(5Z,8Z,11Z,14Z)/22:5(7Z,10Z,13Z,16Z,19Z)/18:1(11Z)) (SMP0078946); Cardiolipin Biosynthesis CL(18:1(11Z)/20:4(5Z,8Z,11Z,14Z)/22:5(7Z,10Z,13Z,16Z,19Z)/18:1(9Z)) (SMP0078947); Cardiolipin Biosynthesis CL(18:1(11Z)/20:4(5Z,8Z,11Z,14Z)/22:5(7Z,10Z,13Z,16Z,19Z)/20:4(5Z,8Z,11Z,14Z)) (SMP0078948); Cardiolipin Biosynthesis CL(18:1(11Z)/20:4(5Z,8Z,11Z,14Z)/22:5(7Z,10Z,13Z,16Z,19Z)/22:5(4Z,7Z,10Z,13Z,16Z)) (SMP0078949); Cardiolipin Biosynthesis CL(18:1(11Z)/20:4(5Z,8Z,11Z,14Z)/22:5(7Z,10Z,13Z,16Z,19Z)/22:5(7Z,10Z,13Z,16Z,19Z)) (SMP0078950); Cardiolipin Biosynthesis CL(18:1(11Z)/20:4(5Z,8Z,11Z,14Z)/22:6(4Z,7Z,10Z,13Z,16Z,19Z)/18:1(11Z)) (SMP0078951); Cardiolipin Biosynthesis CL(18:1(11Z)/20:4(5Z,8Z,11Z,14Z)/22:6(4Z,7Z,10Z,13Z,16Z,19Z)/18:1(9Z)) (SMP0078952); Cardiolipin Biosynthesis CL(18:1(11Z)/20:4(5Z,8Z,11Z,14Z)/22:6(4Z,7Z,10Z,13Z,16Z,19Z)/20:4(5Z,8Z,11Z,14Z)) (SMP0078953); Cardiolipin Biosynthesis CL(18:1(11Z)/20:4(5Z,8Z,11Z,14Z)/22:6(4Z,7Z,10Z,13Z,16Z,19Z)/22:6(4Z,7Z,10Z,13Z,16Z,19Z)) (SMP0078954); Cardiolipin Biosynthesis CL(18:1(11Z)/22:5(4Z,7Z,10Z,13Z,16Z)/18:1(11Z)/22:5(4Z,7Z,10Z,13Z,16Z)) (SMP0078955); Cardiolipin Biosynthesis CL(18:1(11Z)/22:5(4Z,7Z,10Z,13Z,16Z)/18:1(11Z)/22:5(7Z,10Z,13Z,16Z,19Z)) (SMP0078956); Cardiolipin Biosynthesis CL(18:1(11Z)/22:5(4Z,7Z,10Z,13Z,16Z)/18:1(11Z)/22:6(4Z,7Z,10Z,13Z,16Z,19Z)) (SMP0078957); Cardiolipin Biosynthesis CL(18:1(11Z)/22:5(4Z,7Z,10Z,13Z,16Z)/18:1(9Z)/16:0) (SMP0078958); Cardiolipin Biosynthesis CL(18:1(11Z)/22:5(4Z,7Z,10Z,13Z,16Z)/18:1(9Z)/16:1(9Z)) (SMP0078959); Cardiolipin Biosynthesis CL(18:1(11Z)/22:5(4Z,7Z,10Z,13Z,16Z)/18:1(9Z)/18:0) (SMP0078960); Cardiolipin Biosynthesis CL(18:1(11Z)/22:5(4Z,7Z,10Z,13Z,16Z)/18:1(9Z)/18:1(11Z)) (SMP0078961); Cardiolipin Biosynthesis CL(18:1(11Z)/22:5(4Z,7Z,10Z,13Z,16Z)/18:1(9Z)/18:1(9Z)) (SMP0078962); Cardiolipin Biosynthesis CL(18:1(11Z)/22:5(4Z,7Z,10Z,13Z,16Z)/18:1(9Z)/18:2(9Z,12Z)) (SMP0078963); Cardiolipin Biosynthesis CL(18:1(11Z)/22:5(4Z,7Z,10Z,13Z,16Z)/18:1(9Z)/20:4(5Z,8Z,11Z,14Z)) (SMP0078964); Cardiolipin Biosynthesis CL(18:1(11Z)/22:5(4Z,7Z,10Z,13Z,16Z)/18:1(9Z)/22:5(4Z,7Z,10Z,13Z,16Z)) (SMP0078965); Cardiolipin Biosynthesis CL(18:1(11Z)/22:5(4Z,7Z,10Z,13Z,16Z)/18:1(9Z)/22:5(7Z,10Z,13Z,16Z,19Z)) (SMP0078966); Cardiolipin Biosynthesis CL(18:1(11Z)/22:5(4Z,7Z,10Z,13Z,16Z)/18:1(9Z)/22:6(4Z,7Z,10Z,13Z,16Z,19Z)) (SMP0078967); Cardiolipin Biosynthesis CL(18:1(11Z)/22:5(4Z,7Z,10Z,13Z,16Z)/18:2(9Z,12Z)/18:1(11Z)) (SMP0078968); Cardiolipin Biosynthesis CL(18:1(11Z)/22:5(4Z,7Z,10Z,13Z,16Z)/18:2(9Z,12Z)/18:1(9Z)) (SMP0078969); Cardiolipin Biosynthesis CL(18:1(11Z)/22:5(4Z,7Z,10Z,13Z,16Z)/18:2(9Z,12Z)/18:2(9Z,12Z)) (SMP0078970); Cardiolipin Biosynthesis CL(18:1(11Z)/22:5(4Z,7Z,10Z,13Z,16Z)/18:2(9Z,12Z)/22:5(4Z,7Z,10Z,13Z,16Z)) (SMP0078971); Cardiolipin Biosynthesis CL(18:1(11Z)/22:5(4Z,7Z,10Z,13Z,16Z)/18:2(9Z,12Z)/22:5(7Z,10Z,13Z,16Z,19Z)) (SMP0078972); Cardiolipin Biosynthesis CL(18:1(11Z)/22:5(4Z,7Z,10Z,13Z,16Z)/20:4(5Z,8Z,11Z,14Z)/18:1(11Z)) (SMP0078973); Cardiolipin Biosynthesis CL(18:1(11Z)/22:5(4Z,7Z,10Z,13Z,16Z)/20:4(5Z,8Z,11Z,14Z)/18:1(9Z)) (SMP0078974); Cardiolipin Biosynthesis CL(18:1(11Z)/22:5(4Z,7Z,10Z,13Z,16Z)/20:4(5Z,8Z,11Z,14Z)/20:4(5Z,8Z,11Z,14Z)) (SMP0078975); Cardiolipin Biosynthesis CL(18:1(11Z)/22:5(4Z,7Z,10Z,13Z,16Z)/20:4(5Z,8Z,11Z,14Z)/22:5(4Z,7Z,10Z,13Z,16Z)) (SMP0078976); Cardiolipin Biosynthesis CL(18:1(11Z)/22:5(4Z,7Z,10Z,13Z,16Z)/20:4(5Z,8Z,11Z,14Z)/22:5(7Z,10Z,13Z,16Z,19Z)) (SMP0078977); Cardiolipin Biosynthesis CL(18:1(11Z)/22:5(4Z,7Z,10Z,13Z,16Z)/22:5(4Z,7Z,10Z,13Z,16Z)/16:0) (SMP0078978); Cardiolipin Biosynthesis CL(18:1(11Z)/22:5(4Z,7Z,10Z,13Z,16Z)/22:5(4Z,7Z,10Z,13Z,16Z)/16:1(9Z)) (SMP0078979); Cardiolipin Biosynthesis CL(18:1(11Z)/22:5(4Z,7Z,10Z,13Z,16Z)/22:5(4Z,7Z,10Z,13Z,16Z)/18:0) (SMP0078980); Cardiolipin Biosynthesis CL(18:1(11Z)/22:5(4Z,7Z,10Z,13Z,16Z)/22:5(4Z,7Z,10Z,13Z,16Z)/18:1(11Z)) (SMP0078981); Cardiolipin Biosynthesis CL(18:1(11Z)/22:5(4Z,7Z,10Z,13Z,16Z)/22:5(4Z,7Z,10Z,13Z,16Z)/18:1(9Z)) (SMP0078982); Cardiolipin Biosynthesis CL(18:1(11Z)/22:5(4Z,7Z,10Z,13Z,16Z)/22:5(4Z,7Z,10Z,13Z,16Z)/18:2(9Z,12Z)) (SMP0078983); Cardiolipin Biosynthesis CL(18:1(11Z)/22:5(4Z,7Z,10Z,13Z,16Z)/22:5(4Z,7Z,10Z,13Z,16Z)/20:4(5Z,8Z,11Z,14Z)) (SMP0078984); Cardiolipin Biosynthesis CL(18:1(11Z)/22:5(4Z,7Z,10Z,13Z,16Z)/22:5(4Z,7Z,10Z,13Z,16Z)/22:5(4Z,7Z,10Z,13Z,16Z)) (SMP0078985); Cardiolipin Biosynthesis CL(18:1(11Z)/22:5(4Z,7Z,10Z,13Z,16Z)/22:5(4Z,7Z,10Z,13Z,16Z)/22:5(7Z,10Z,13Z,16Z,19Z)) (SMP0078986); Cardiolipin Biosynthesis CL(18:1(11Z)/22:5(4Z,7Z,10Z,13Z,16Z)/22:5(4Z,7Z,10Z,13Z,16Z)/22:6(4Z,7Z,10Z,13Z,16Z,19Z)) (SMP0078987); Cardiolipin Biosynthesis CL(18:1(11Z)/22:5(4Z,7Z,10Z,13Z,16Z)/22:5(7Z,10Z,13Z,16Z,19Z)/16:0) (SMP0078988); Cardiolipin Biosynthesis CL(18:1(11Z)/22:5(4Z,7Z,10Z,13Z,16Z)/22:5(7Z,10Z,13Z,16Z,19Z)/16:1(9Z)) (SMP0078989); Cardiolipin Biosynthesis CL(18:1(11Z)/22:5(4Z,7Z,10Z,13Z,16Z)/22:5(7Z,10Z,13Z,16Z,19Z)/18:0) (SMP0078990); Cardiolipin Biosynthesis CL(18:1(11Z)/22:5(4Z,7Z,10Z,13Z,16Z)/22:5(7Z,10Z,13Z,16Z,19Z)/18:1(11Z)) (SMP0078991); Cardiolipin Biosynthesis CL(18:1(11Z)/22:5(4Z,7Z,10Z,13Z,16Z)/22:5(7Z,10Z,13Z,16Z,19Z)/18:1(9Z)) (SMP0078992); Cardiolipin Biosynthesis CL(18:1(11Z)/22:5(4Z,7Z,10Z,13Z,16Z)/22:5(7Z,10Z,13Z,16Z,19Z)/18:2(9Z,12Z)) (SMP0078993); Cardiolipin Biosynthesis CL(18:1(11Z)/22:5(4Z,7Z,10Z,13Z,16Z)/22:5(7Z,10Z,13Z,16Z,19Z)/20:4(5Z,8Z,11Z,14Z)) (SMP0078994); Cardiolipin Biosynthesis CL(18:1(11Z)/22:5(4Z,7Z,10Z,13Z,16Z)/22:5(7Z,10Z,13Z,16Z,19Z)/22:5(4Z,7Z,10Z,13Z,16Z)) (SMP0078995); Cardiolipin Biosynthesis CL(18:1(11Z)/22:5(4Z,7Z,10Z,13Z,16Z)/22:5(7Z,10Z,13Z,16Z,19Z)/22:5(7Z,10Z,13Z,16Z,19Z)) (SMP0078996); Cardiolipin Biosynthesis CL(18:1(11Z)/22:5(4Z,7Z,10Z,13Z,16Z)/22:5(7Z,10Z,13Z,16Z,19Z)/22:6(4Z,7Z,10Z,13Z,16Z,19Z)) (SMP0078997); Cardiolipin Biosynthesis CL(18:1(11Z)/22:5(4Z,7Z,10Z,13Z,16Z)/22:6(4Z,7Z,10Z,13Z,16Z,19Z)/18:1(11Z)) (SMP0078998); Cardiolipin Biosynthesis CL(18:1(11Z)/22:5(4Z,7Z,10Z,13Z,16Z)/22:6(4Z,7Z,10Z,13Z,16Z,19Z)/18:1(9Z)) (SMP0078999); Cardiolipin Biosynthesis CL(18:1(11Z)/22:5(4Z,7Z,10Z,13Z,16Z)/22:6(4Z,7Z,10Z,13Z,16Z,19Z)/22:5(4Z,7Z,10Z,13Z,16Z)) (SMP0079000); Cardiolipin Biosynthesis CL(18:1(11Z)/22:5(4Z,7Z,10Z,13Z,16Z)/22:6(4Z,7Z,10Z,13Z,16Z,19Z)/22:5(7Z,10Z,13Z,16Z,19Z)) (SMP0079001); Cardiolipin Biosynthesis CL(18:1(11Z)/22:5(4Z,7Z,10Z,13Z,16Z)/22:6(4Z,7Z,10Z,13Z,16Z,19Z)/22:6(4Z,7Z,10Z,13Z,16Z,19Z)) (SMP0079002); Cardiolipin Biosynthesis CL(18:1(11Z)/22:5(7Z,10Z,13Z,16Z,19Z)/18:1(11Z)/22:5(7Z,10Z,13Z,16Z,19Z)) (SMP0079003); Cardiolipin Biosynthesis CL(18:1(11Z)/22:5(7Z,10Z,13Z,16Z,19Z)/18:1(11Z)/22:6(4Z,7Z,10Z,13Z,16Z,19Z)) (SMP0079004); Cardiolipin Biosynthesis CL(18:1(11Z)/22:5(7Z,10Z,13Z,16Z,19Z)/18:1(9Z)/16:0) (SMP0079005); Cardiolipin Biosynthesis CL(18:1(11Z)/22:5(7Z,10Z,13Z,16Z,19Z)/18:1(9Z)/16:1(9Z)) (SMP0079006); Cardiolipin Biosynthesis CL(18:1(11Z)/22:5(7Z,10Z,13Z,16Z,19Z)/18:1(9Z)/18:0) (SMP0079007); Cardiolipin Biosynthesis CL(18:1(11Z)/22:5(7Z,10Z,13Z,16Z,19Z)/18:1(9Z)/18:1(11Z)) (SMP0079008); Cardiolipin Biosynthesis CL(18:1(11Z)/22:5(7Z,10Z,13Z,16Z,19Z)/18:1(9Z)/18:1(9Z)) (SMP0079009); Cardiolipin Biosynthesis CL(18:1(11Z)/22:5(7Z,10Z,13Z,16Z,19Z)/18:1(9Z)/18:2(9Z,12Z)) (SMP0079010); Cardiolipin Biosynthesis CL(18:1(11Z)/22:5(7Z,10Z,13Z,16Z,19Z)/18:1(9Z)/20:4(5Z,8Z,11Z,14Z)) (SMP0079011); Cardiolipin Biosynthesis CL(18:1(11Z)/22:5(7Z,10Z,13Z,16Z,19Z)/18:1(9Z)/22:5(4Z,7Z,10Z,13Z,16Z)) (SMP0079012); Cardiolipin Biosynthesis CL(18:1(11Z)/22:5(7Z,10Z,13Z,16Z,19Z)/18:1(9Z)/22:5(7Z,10Z,13Z,16Z,19Z)) (SMP0079013); Cardiolipin Biosynthesis CL(18:1(11Z)/22:5(7Z,10Z,13Z,16Z,19Z)/18:1(9Z)/22:6(4Z,7Z,10Z,13Z,16Z,19Z)) (SMP0079014); Cardiolipin Biosynthesis CL(18:1(11Z)/22:5(7Z,10Z,13Z,16Z,19Z)/18:2(9Z,12Z)/18:1(11Z)) (SMP0079015); Cardiolipin Biosynthesis CL(18:1(11Z)/22:5(7Z,10Z,13Z,16Z,19Z)/18:2(9Z,12Z)/18:1(9Z)) (SMP0079016); Cardiolipin Biosynthesis CL(18:1(11Z)/22:5(7Z,10Z,13Z,16Z,19Z)/18:2(9Z,12Z)/18:2(9Z,12Z)) (SMP0079017); Cardiolipin Biosynthesis CL(18:1(11Z)/22:5(7Z,10Z,13Z,16Z,19Z)/18:2(9Z,12Z)/22:5(4Z,7Z,10Z,13Z,16Z)) (SMP0079018); Cardiolipin Biosynthesis CL(18:1(11Z)/22:5(7Z,10Z,13Z,16Z,19Z)/18:2(9Z,12Z)/22:5(7Z,10Z,13Z,16Z,19Z)) (SMP0079019); Cardiolipin Biosynthesis CL(18:1(11Z)/22:5(7Z,10Z,13Z,16Z,19Z)/20:4(5Z,8Z,11Z,14Z)/18:1(11Z)) (SMP0079020); Cardiolipin Biosynthesis CL(18:1(11Z)/22:5(7Z,10Z,13Z,16Z,19Z)/20:4(5Z,8Z,11Z,14Z)/18:1(9Z)) (SMP0079021); Cardiolipin Biosynthesis CL(18:1(11Z)/22:5(7Z,10Z,13Z,16Z,19Z)/20:4(5Z,8Z,11Z,14Z)/20:4(5Z,8Z,11Z,14Z)) (SMP0079022); Cardiolipin Biosynthesis CL(18:1(11Z)/22:5(7Z,10Z,13Z,16Z,19Z)/20:4(5Z,8Z,11Z,14Z)/22:5(4Z,7Z,10Z,13Z,16Z)) (SMP0079023); Cardiolipin Biosynthesis CL(18:1(11Z)/22:5(7Z,10Z,13Z,16Z,19Z)/20:4(5Z,8Z,11Z,14Z)/22:5(7Z,10Z,13Z,16Z,19Z)) (SMP0079024); Cardiolipin Biosynthesis CL(18:1(11Z)/22:5(7Z,10Z,13Z,16Z,19Z)/22:5(4Z,7Z,10Z,13Z,16Z)/16:0) (SMP0079025); Cardiolipin Biosynthesis CL(18:1(11Z)/22:5(7Z,10Z,13Z,16Z,19Z)/22:5(4Z,7Z,10Z,13Z,16Z)/16:1(9Z)) (SMP0079026); Cardiolipin Biosynthesis CL(18:1(11Z)/22:5(7Z,10Z,13Z,16Z,19Z)/22:5(4Z,7Z,10Z,13Z,16Z)/18:0) (SMP0079027); Cardiolipin Biosynthesis CL(18:1(11Z)/22:5(7Z,10Z,13Z,16Z,19Z)/22:5(4Z,7Z,10Z,13Z,16Z)/18:1(11Z)) (SMP0079028); Cardiolipin Biosynthesis CL(18:1(11Z)/22:5(7Z,10Z,13Z,16Z,19Z)/22:5(4Z,7Z,10Z,13Z,16Z)/18:1(9Z)) (SMP0079029); Cardiolipin Biosynthesis CL(18:1(11Z)/22:5(7Z,10Z,13Z,16Z,19Z)/22:5(4Z,7Z,10Z,13Z,16Z)/18:2(9Z,12Z)) (SMP0079030); Cardiolipin Biosynthesis CL(18:1(11Z)/22:5(7Z,10Z,13Z,16Z,19Z)/22:5(4Z,7Z,10Z,13Z,16Z)/20:4(5Z,8Z,11Z,14Z)) (SMP0079031)

Protein: Phosphatidate cytidylyltransferase 2 (gene CDS2, UniProt A0JNC1, BMDBP00079) (part 8 of 16)